Nicotine
Chlorocebus aethiops, Comparative Toxicogenomics Database, MeSH D009538

Nicotine results in decreased expression of mRNA:
- CYP2A6 (PMID 12488541)

Nicotine results in increased expression of protein:
- CYP2E1 (PMID 16368115)

Interactions in context:
- CYP2A6 protein results in increased metabolism of Nicotine (PMID 12488541)
- Nicotine results in decreased expression of and results in decreased activity of CYP2A6 protein (PMID 12488541)

Effects on cell and tissue processes:
- Nicotine results in decreased apoptotic process, in COS Cells (PMID 8370474)
